BAP1 protein signaling pathway
Recent advances in the molecular genetic mechanisms and immune microenvironment of uveal melanoma. Kaidi Yang, et al. Melanoma Res. 2026 Jun;36(3). PMC13124269, F2

BAP1 protein signaling pathway. ① The BAP1 protein, together with one of the ASXL1/2/3, constitutes a Pr-DUB [84]. This complex can deubiquitinate ubiquitinated H2AK119ub1 and regulate gene expression. Loss of BAP1 results in hyperubiquitination of H2AK119, leading to gene expression errors in uveal melanoma cells and contributing to carcinogenesis. The Pr-DUB can also be recruited to chromatin by the forkhead transcription factor Foxk2. This recruitment promotes localized deubiquitination of histone proteins, alters the local chromatin transcriptional state, and modifies gene expression [85]. ② HCF-1 is a chromatin-associated protein that regulates the G1/S transition of the cell cycle by binding to the transcriptional repressor E2F4 or the transcriptional activator E2F1, forming the HCF-1–E2F1 and HCF-1–E2F4 complexes, respectively. HCF-1 then selectively recruits the histone H3 lysine 4 methyltransferase or Sin3 histone deacetylase [87]. The BAP1 protein binds to HCF-1 and deubiquitinates it, thereby regulating the cell cycle. ③ YY1 interacts directly with BAP1 in vivo and requires the participation of HCF-1 to form a ternary complex. This complex can bind to chromatin and coregulate the expression of genes, such as mitochondrial COX7C [74]. ASXL1/2/3, additional sex combs-like proteins 1, 2, and 3; HCF-1, host cell factor-1; PR-DUB, polycomb repressive deubiquitinase

Automatic matches of the figure's words to Homo sapiens gene names (unchecked): BAP1, ASXL1, ASXL2, ASXL3, FOXK2, YY1, E2F1, E2F4, COX7C
